Regulon: yjjQ regulon
Species: Escherichia coli K-12 MG1655
Database: CoryneRegNet 7
Regulator gene: b4365, DNA-binding transcriptional repressor YjjQ

Repressed targets (10):
Operon starting at b2603
  - yfiB (b2605), lipoprotein YfiB: experimental (RegulonDB)
  - yfiR (b2603), DUF4154 domain-containing protein YfiR: site TAAGATTTTACTCAT, experimental (RegulonDB)
  - dgcN (b2604), diguanylate cyclase DgcN: experimental (RegulonDB)
Operon starting at b1892
  - flhC (b1891), DNA-binding transcriptional dual regulator FlhC: experimental (RegulonDB)
  - flhD (b1892), DNA-binding transcriptional dual regulator FlhD: site TAAGATTTTTCCTAA, experimental (RegulonDB)
- gfcA (b0987), threonine-rich inner membrane protein GfcA: site ATAAGATAAATCTTA and ATAAGGAAATTGTTA, experimental (RegulonDB)
- ompC (b2215), outer membrane porin C: site TAAGATGTTTCATTT, experimental (RegulonDB)
- ybhL (b0786), Bax1-I family protein YbhL: site TAAGATATTCCTTAT, experimental (RegulonDB)
Operon starting at b4522
  - yciX (b4523), uncharacterized protein YciX: experimental (RegulonDB)
  - ymiA (b4522), uncharacterized protein YmiA: site TAGGATTTGTCTCAT, experimental (RegulonDB)
